RHEA:56836: PqqA peptide cyclase

Enzyme classification: EC 1.21.98.4, PqqA peptide cyclase
Equation: [PQQ precursor protein] + S-adenosyl-L-methionine = E-Y cross-linked-[PQQ precursor protein] + 5'-deoxyadenosine + L-methionine + H(+)
Left side:
- [PQQ precursor protein]: GENERIC:14800; reactive part EXXXY peptide (CHEBI:141026)
- S-adenosyl-L-methionine [S-adenosyl-L-methionine zwitterion]: CHEBI:59789; formula C15H23N6O5S, charge 1; SMILES C[S+](CC[C@H]([NH3+])C(=O)[O-])C[C@H]1O[C@@H](n2cnc3c(N)ncnc32)[C@H](O)[C@@H]1O
Right side:
- E-Y cross-linked-[PQQ precursor protein]: GENERIC:14801; reactive part E-Y cross-linked EXXXY peptide (CHEBI:141027)
- 5'-deoxyadenosine: CHEBI:17319; formula C10H13N5O3, charge 0; SMILES C[C@H]1O[C@@H](n2cnc3c(N)ncnc32)[C@H](O)[C@@H]1O
- L-methionine [L-methionine zwitterion]: CHEBI:57844; formula C5H11NO2S, charge 0; SMILES CSCC[C@H]([NH3+])C(=O)[O-]
- H(+) [hydron]: CHEBI:15378; formula H, charge 1; SMILES [H+]
Reaction SMILES (left to right): *N[C@@H](CCC(=O)[O-])C(=O)N[C@@H](*)C(=O)N[C@@H](*)C(=O)N[C@@H](*)C(=O)N[C@@H](CC1=CC=C(O)C=C1)C(*)=O.C[S+](CC[C@H]([NH3+])C(=O)[O-])C[C@H]1O[C@@H](N2C=NC3=C2N=CN=C3N)[C@H](O)[C@@H]1O>>*N[C@H]1CC(C(=O)[O-])C2=C(O)C=CC(=C2)C[C@@H](C(*)=O)NC(=O)[C@H](*)NC(=O)[C@H](*)NC(=O)[C@H](*)NC1=O.C[C@H]1O[C@@H](N2C=NC3=C(N)N=CN=C32)[C@H](O)[C@@H]1O.CSCC[C@H]([NH3+])C(=O)[O-].[H+]
Status: approved, chemically balanced.
Cross-references: MetaCyc RXN-11176

Enzymes curated in Swiss-Prot (49 proteins, 49 organisms):
- Methylorubrum extorquens (strain ATCC 14718 / DSM 1338 / JCM 2805 / NCIMB 9133 / AM1) (Methylobacterium extorquens): pqqE, PqqA peptide cyclase (P71517; experimental; PMID:25817994)
- Acinetobacter baumannii (strain AB0057): pqqE, PqqA peptide cyclase (B7I6M8; by sequence model)
- Acinetobacter baumannii (strain AB307-0294): pqqE, PqqA peptide cyclase (B7H2Y0; by sequence model)
- Acinetobacter baumannii (strain ACICU): pqqE, PqqA peptide cyclase (B2I0I5; by sequence model)
- Acinetobacter baumannii (strain AYE): pqqE, PqqA peptide cyclase (B0V494; by sequence model)
- Acinetobacter baumannii (strain SDF): pqqE, PqqA peptide cyclase (B0VQD7; by sequence model)
- Acinetobacter baylyi (strain ATCC 33305 / BD413 / ADP1): pqqE, PqqA peptide cyclase (Q6F9I9; by sequence model)
- Acinetobacter calcoaceticus: pqqE, PqqA peptide cyclase (P07782)
- Azotobacter vinelandii (strain DJ / ATCC BAA-1303): pqqE, PqqA peptide cyclase (C1DEW5; by sequence model)
- Bradyrhizobium diazoefficiens (strain JCM 10833 / BCRC 13528 / IAM 13628 / NBRC 14792 / USDA 110): pqqE, PqqA peptide cyclase (Q89FG1; by sequence model)
- Ectopseudomonas mendocina (strain ymp) (Pseudomonas mendocina): pqqE, PqqA peptide cyclase (A4XTR4; by sequence model)
- Erwinia tasmaniensis (strain DSM 17950 / CFBP 7177 / CIP 109463 / NCPPB 4357 / Et1/99): pqqE, PqqA peptide cyclase (B2VL10; by sequence model)
- Gluconobacter oxydans (strain 621H) (Gluconobacter suboxydans): pqqE, PqqA peptide cyclase (Q9L3B0; by sequence model)
- Granulibacter bethesdensis (strain ATCC BAA-1260 / CGDNIH1): pqqE, PqqA peptide cyclase (Q0BQS8; by sequence model)
- Klebsiella pneumoniae: pqqE, PqqA peptide cyclase (P27507)
- Klebsiella pneumoniae subsp. pneumoniae (strain ATCC 700721 / MGH 78578): pqqE, PqqA peptide cyclase (A6T9H2; by sequence model)
- Klebsiella variicola (strain 342) (Klebsiella pneumoniae): pqqE, PqqA peptide cyclase (B5XX58; by sequence model)
- Kluyvera intermedia (Enterobacter intermedius): pqqE, PqqA peptide cyclase (P59748; by sequence model)
- Methylobacterium nodulans (strain LMG 21967 / CNCM I-2342 / ORS 2060): pqqE, PqqA peptide cyclase (B8ITV7; by sequence model)
- Methylobacterium radiotolerans (strain ATCC 27329 / DSM 1819 / JCM 2831 / NBRC 15690 / NCIMB 10815 / 0-1): pqqE, PqqA peptide cyclase (B1LUE7; by sequence model)
- Methylobacterium sp. (strain 4-46): pqqE, PqqA peptide cyclase (B0UE13; by sequence model)
- Methylocella silvestris (strain DSM 15510 / CIP 108128 / LMG 27833 / NCIMB 13906 / BL2): pqqE, PqqA peptide cyclase (B8ENI9; by sequence model)
- Methylococcus capsulatus (strain ATCC 33009 / NCIMB 11132 / Bath): pqqE, PqqA peptide cyclase (Q608P0; by sequence model)
- Methylorubrum extorquens (strain CM4 / NCIMB 13688) (Methylobacterium extorquens): pqqE, PqqA peptide cyclase (B7KXC6; by sequence model)
- Methylorubrum extorquens (strain PA1) (Methylobacterium extorquens): pqqE, PqqA peptide cyclase (A9W3R0; by sequence model)
- Methylorubrum populi (strain ATCC BAA-705 / NCIMB 13946 / BJ001) (Methylobacterium populi): pqqE, PqqA peptide cyclase (B1ZIB2; by sequence model)
- Pseudescherichia vulneris (Escherichia vulneris): pqqE, PqqA peptide cyclase (Q01060; by sequence model)
- Pseudomonas aeruginosa (strain ATCC 15692 / DSM 22644 / CIP 104116 / JCM 14847 / LMG 12228 / 1C / PRS 101 / PAO1): pqqE, PqqA peptide cyclase (Q9I2C0; by sequence model)
- Pseudomonas aeruginosa (strain LESB58): pqqE, PqqA peptide cyclase (B7VAB6; by sequence model)
- Pseudomonas aeruginosa (strain UCBPP-PA14): pqqE, PqqA peptide cyclase (Q02LD6; by sequence model)
- Pseudomonas fluorescens (strain ATCC BAA-477 / NRRL B-23932 / Pf-5): pqqE, PqqA peptide cyclase (Q4K4U8; by sequence model)
- Pseudomonas putida (strain ATCC 47054 / DSM 6125 / CFBP 8728 / NCIMB 11950 / KT2440): pqqE, PqqA peptide cyclase (Q88QV8; by sequence model)
- Pseudomonas putida (strain ATCC 700007 / DSM 6899 / JCM 31910 / BCRC 17059 / LMG 24140 / F1): pqqE, PqqA peptide cyclase (A5VXG4; by sequence model)
- Pseudomonas savastanoi pv. phaseolicola (strain 1448A / Race 6) (Pseudomonas syringae pv. phaseolicola (strain 1448A / Race 6)): pqqE, PqqA peptide cyclase (Q48CT3; by sequence model)
- Pseudomonas syringae pv. syringae (strain B728a): pqqE, PqqA peptide cyclase (Q4ZMC1; by sequence model)
- Pseudomonas syringae pv. tomato (strain ATCC BAA-871 / DC3000): pqqE, PqqA peptide cyclase (Q88A84; by sequence model)
- Rahnella aquatilis: pqqE, PqqA peptide cyclase (O33506)
- Rhizobium meliloti (strain 1021) (Ensifer meliloti) (Sinorhizobium meliloti): pqqE, PqqA peptide cyclase (Q9EXU8; by sequence model)
- Rhodopseudomonas palustris (strain ATCC BAA-98 / CGA009): pqqE, PqqA peptide cyclase (Q6N8F3; by sequence model)
- Ruegeria pomeroyi (strain ATCC 700808 / DSM 15171 / DSS-3) (Silicibacter pomeroyi): pqqE, PqqA peptide cyclase (Q5LTB4; by sequence model)
- Streptomyces rochei (Streptomyces parvullus): pqqE, PqqA peptide cyclase (P59749; by sequence model)
- Xanthomonas campestris pv. campestris (strain 8004): pqqE, PqqA peptide cyclase (Q4UXI4; by sequence model)
- Xanthomonas campestris pv. campestris (strain ATCC 33913 / DSM 3586 / NCPPB 528 / LMG 568 / P 25): pqqE, PqqA peptide cyclase (Q8P6M7; by sequence model)
- Xanthomonas campestris pv. campestris (strain B100): pqqE, PqqA peptide cyclase (B0RQ25; by sequence model)
- Xanthomonas citri pv. citri (strain 306): pqqE, PqqA peptide cyclase (Q8PHY1; by sequence model)
- Xanthomonas euvesicatoria pv. vesicatoria (strain 85-10) (Xanthomonas campestris pv. vesicatoria): pqqE, PqqA peptide cyclase (Q3BQI4; by sequence model)
- Xanthomonas oryzae pv. oryzae (strain KACC10331 / KXO85): pqqE, PqqA peptide cyclase (Q5H234; by sequence model)
- Xanthomonas oryzae pv. oryzae (strain MAFF 311018): pqqE, PqqA peptide cyclase (Q2P4Y9; by sequence model)
- Xanthomonas oryzae pv. oryzae (strain PXO99A): pqqE, PqqA peptide cyclase (B2SSW3; by sequence model)

Literature: PMID:20737074, PMID:25817994, PMID:26961875
